MNXR167847: reaction in the MetaNetX namespace

Reaction: 2,3-dioctadecanoyl-sn-glycerol (MNXM146880) + H(+) (MNXM1) + octadecanoate (MNXM236) = trioctadecanoylglycerol (MNXM85403) + H2O (WATER)
Mass and charge balanced.

The same reaction in each source database:
- Rhea 40631: trioctadecanoylglycerol + H2O = 2,3-dioctadecanoyl-sn-glycerol + octadecanoate + H(+)
